ITGA4: innate immunity interactions
Curated in InnateDB. Organism: Homo sapiens.

CTNNB1 interacts with ITGA4 (physical association; ITGA4 dna). chromatin immunoprecipitation assay, epithelial cell, large cell lung cancer cell line, PMID 26515729
CXCR4 interacts with ITGA4 (physical association). coimmunoprecipitation, B cell, bone marrow, PMID 18448868; anti bait coimmunoprecipitation, T cell, T-lymphocyte cell line, PMID 17077324
EED interacts with ITGA4 (physical association). two hybrid, PMID 9765275
ITGA4 interacts with LGALS8 (physical association). pull down, T cell, T-lymphocyte cell line, PMID 18024965; affinity chromatography technology, PMID 10852818
LGALS9 interacts with ITGA4 (physical association). pull down, T cell, T-lymphocyte cell line, PMID 18024965